One subsystem of OptFlux repository model iCM925, a genome-scale metabolic model of an organism that the file does not name: 6 reactions and 5 genes.

- 2 2dmmq8 + 2 amet → 2 ahcys + 2 h + 2 mqn8 in the cytoplasm. S-adenosylmethione:2-demethylmenaquinone methyltransferase, encoded by Cbei_2963 or Cbei_3481.
- dhnacoa + h2o → coa + dhna + 4 h in the cytoplasm. DHNCHL, encoded by Cbei_3932.
- 4hbz + octdp → 3ophb + ppi in the cytoplasm. Hydroxybenzoate octaprenyltransferase (EC 2.5.1.39), encoded by Cbei_2999.
- amet + demethphyquin → ahcys + h + phyQ in the cytoplasm. PNQMT, encoded by Cbei_2963.
- 2shchc → h2o + sucbz in the cytoplasm. O-succinylbenzoate-CoA synthase (EC 4.2.1.113), encoded by Cbei_1074.
- 2ombz + amet → 2ommb + ahcys + h in the cytoplasm. URFGTT (EC 2.1.1.163, 2.1.1.201), encoded by Cbei_2963 or Cbei_3481.

Subsystem: Ubiquinone and other terpenoid-quinone biosynthesis